# AMFR
Organism: Homo sapiens

Complexes listed under this subunit:
- UBE2G2, AMFR x2 [PDB; PDB:4lad, PDB:2lxp, PDB:3h8k, PDB:8t0s]
- BAG6-AMFR-FAF2 complex: BAG6, FAF2, AMFR [CORUM; PMID 23665563]
- AMFR-ERLIN2-TMUB1 complex: ERLIN2, TMUB1, AMFR [CORUM; PMID 21343306]
- AMFR-STING-INSIG1 complex, herpes simplex virus 1 induced: INSIG1, STING1, AMFR [CORUM; PMID 25526307]